Pathway figure: Diversification of the innate immune arsenal in amphioxus
Paper: Novel genes dramatically alter regulatory network topology in amphioxus. Qing Zhang, et al. Genome Biol. 2008;9(8):R123-R123. PMC2575513, F2
Text mining of the figure suggests these Homo sapiens genes: TLR2, TLR4, NAIP, TIRAP, MYD88, NOD2, NOD1, TNF

Caption: The diversification of the innate immune arsenal in amphioxus. (a) A simplified model of extracellular and intracellular innate immune signaling in human. TLR signaling involves recruitment of a number of TIR domain-containing adaptors, including myeloid differentiation factor 88 (MyD88), TIR domain-containing adaptor protein (TIRAP), TIR domain-containing adaptor inducing interferon-β (TRIF), TRIF-related adaptor molecule (TRAM), and sterile α and HEAT-Armadillo motifs containing protein (SARM), which in turn activates transcription factors such as nuclear factor-κB (NF-κB) and interferon regulatory factors (IRFs) that ultimately lead to tumor necrosis factor (TNF) and type I interferon (IFN) production. NLR signaling can also stimulate inflammatory responses via the NF-κB pathway. Also, NLRs can form the inflammasome with apoptosis-associated speck-like protein (ASC) and procaspase-1, leading to the generation of the active form of interleukin (IL)-1β and IL-18. (b) The diversity of the innate immune system in amphioxus. Novel domain architectures as well as significant expansion in receptor number are evident. Selected 'direct connection' gene models are shown against a pink background. The cellular localization of amphioxus TLR proteins is still unclear; some of them could be localized in endosome in a manner equivalent to that seen in mammals. Domains: BIR, baculovirus inhibitor of apoptosis repeat domain []; CARD, caspase recruitment domain []; CASPASE, caspase []; DD, death domain []; DED, death effector domain []; IPAF, ICE (IL-1β converting enzyme) protease activating factor; LRR, leucine-rich repeat []; NACHT, NAIP, CIITA, HET-E, and TP1 []; NALP, NACHT, LRR, and PYRIN-domain-containing protein; NB-ARC, nucleotide-binding adaptor shared by APAF-1, R proteins, and CED-4 []; PYRIN, amino-terminal domain of protein pyrin []; TIR, Toll/interleukin-1 receptor [,]; TNFR, tumor necrosis factor receptor []; WD40, Trp-Asp 40 [].
